Regulation of SLC25A39 by AFG3L2 and iron-sulfur-binding (Human).
Organism: Homo sapiens
Type: Gene Ontology causal activity model
Gene products: AFG3L2, SLC25A39

Activities:
1. 2 iron, 2 sulfur cluster binding, enabled by SLC25A39 [direct assay: PMID 37917749, PMID 38157846]
   occurs in: mitochondrial inner membrane [PMID 37917749]
   part of: cellular response to iron ion [PMID 37917749, PMID 38157846]
   removes input for (-) step 2 (AFG3L2 metalloendopeptidase activity) [direct assay: PMID 37917749, PMID 38157846]
2. metalloendopeptidase activity, enabled by AFG3L2 [direct assay: PMID 37917749, PMID 38157846]
   input: SLC25A39 [PMID 37917749, PMID 38157846]
   occurs in: mitochondrial inner membrane [PMID 31327635]
   part of: cellular response to glutathione [PMID 37917749, PMID 38157846]
   directly negatively regulates (-) step 3 (SLC25A39 glutathione transmembrane transporter activity) [direct assay: PMID 37917749, PMID 38157846]
3. glutathione transmembrane transporter activity, enabled by SLC25A39 [direct assay: PMID 34707288]
   occurs in: mitochondrial inner membrane [PMID 37917749]
   part of: glutathione import into mitochondrion [PMID 34707288]